MNXR155678: CDP Diacylglycerol synthetase Lactis specific

Reaction: CDPdiacylglycerol lactis specific + 100 diphosphate = Phosphatidic acid Lactis specific + 100 CTP
Not balanced or not checked.
Compounds:
- CDPdiacylglycerol lactis specific (MNXM1092670; biggM:cdpdag_LLA)
- diphosphate (MNXM11; chebi:33019), HO7P2, charge -3, SMILES [H]OP(=O)([O-])OP(=O)([O-])[O-]
- Phosphatidic acid Lactis specific (MNXM1093593; biggM:pa_LLA)
- CTP (MNXM1103718; chebi:37563), C9H12N3O14P3, charge -4, SMILES NC1=NC(=O)N([C@@H]2O[C@H](COP(=O)([O-])OP(=O)([O-])OP(=O)([O-])[O-])[C@@H](O)[C@H]2O)C=C1

The same reaction in each source database:
- BiGG DASYN_LLA (CDP Diacylglycerol synthetase Lactis specific): Diphosphate + 0.01 CDPdiacylglycerol  lactis specific = CTP C9H12N3O14P3 + H+ + 0.01 Phosphatidic acid  Lactis specific
